Organism: Homo sapiens

Regulation collected from pathway and interaction resources:
Transcription factors without a cited paper, each regulates transcription of [this gene product]: STAT1 [KEGG, PAZAR, DoRothEA confidence A]
Binding partners, no direction known: CCNDBP1 [HuRI, IntAct; PMID 25416956, 32296183]; CSNK2A2 [HuRI, IntAct; PMID 21988832, 32296183]; KIFBP [HPRD, SPIKE; PMID 16189514, 16713569]; MDFI [HuRI, IntAct; PMID 19060904, 32296183]; OPTN [HuRI, IntAct; PMID 25416956, 32296183]; TRIM41 [HuRI, IntAct; PMID 25416956, 32296183]

Intercellular roles and location: intracellular

Target: ZNF670
Identifier: Q9BS34
Protein name: Zinc finger protein 670